Organism: Stutzerimonas stutzeri (strain A1501) (Pseudomonas stutzeri)

Sub-pathway: D-glyceraldehyde 3-phosphate and glycerone phosphate from D-glucose
Step 2 of 4: Glucose-6-phosphate isomerase, gene pgi (PST_3299), UniProt A4VPM9, EC 5.3.1.9
  alpha-D-glucose 6-phosphate = beta-D-fructose 6-phosphate [RHEA:11816]
  Location: Cytoplasm
  Function: Catalyzes the reversible isomerization of glucose-6-phosphate to fructose-6-phosphate.
  Evidence for the pathway: by sequence model

Sub-pathway: D-glyceraldehyde 3-phosphate from glycerone phosphate
Step 1 of 1: Triosephosphate isomerase, gene tpiA (PST_3316), UniProt A4VPP4, EC 5.3.1.1
  D-glyceraldehyde 3-phosphate = dihydroxyacetone phosphate [RHEA:18585]
  Location: Cytoplasm
  Evidence for the pathway: by sequence model

Pathway: glycolysis (carbohydrate degradation) in Stutzerimonas stutzeri (strain A1501) (Pseudomonas stutzeri).
